ctnnd2b (ZFIN:ZDB-GENE-070912-532)
GO-CAM causal activity model. Organism: Danio rerio.

Annotated activities:
- ctnnd2b acts causally upstream of or within neuron migration [mutant phenotype: PMID 25473103]